Tetrachlorodibenzodioxin (part 6 of 41)
Mus musculus, Comparative Toxicogenomics Database, MeSH D013749

- [Tetrachlorodibenzodioxin co-treated with AHR protein mutant form] results in increased expression of ABCG5 mRNA (PMID 22496397)
- Tetrachlorodibenzodioxin promotes the reaction [AHR protein binds to ABCG5 gene] (PMID 28213091)
- Tetrachlorodibenzodioxin promotes the reaction [NFE2L2 gene mutant form results in decreased expression of ABCG5 mRNA] (PMID 21846477)
- [NFE2L2 gene mutant form results in increased susceptibility to Tetrachlorodibenzodioxin] which results in decreased expression of ABCG8 mRNA (PMID 21846477)
- [Tetrachlorodibenzodioxin co-treated with bisphenol A co-treated with 2,4,5,2',4',5'-hexachlorobiphenyl co-treated with Diethylhexyl Phthalate] promotes the reaction [Dietary Fats results in increased expression of ABCG8 mRNA] (PMID 23756648)
- [Tetrachlorodibenzodioxin binds to AHR protein] which results in increased expression of ABHD4 mRNA (PMID 16214954)
- [Tetrachlorodibenzodioxin co-treated with Ethinyl Estradiol] results in decreased expression of ABHD4 mRNA (PMID 17942748)
- [TIPARP gene mutant form results in increased susceptibility to Tetrachlorodibenzodioxin] which results in increased expression of ABHD4 mRNA (PMID 25975270)
- [TIPARP gene mutant form results in increased susceptibility to Tetrachlorodibenzodioxin] which results in increased expression of ABHD5 mRNA (PMID 25975270)
- [Tetrachlorodibenzodioxin binds to AHR protein] which results in increased expression of ABHD6 mRNA (PMID 16214954)
- [Tetrachlorodibenzodioxin co-treated with Ethinyl Estradiol] results in increased expression of ABHD6 mRNA (PMID 17942748)
- Tetrachlorodibenzodioxin promotes the reaction [AHR protein binds to ABHD6 gene] (PMID 20819909)
- [Tetrachlorodibenzodioxin co-treated with Ethinyl Estradiol] results in decreased expression of ABI3 mRNA (PMID 17942748)
- Tetrachlorodibenzodioxin promotes the reaction [AHR protein binds to ABI3 gene] (PMID 20819909)
- [Tetrachlorodibenzodioxin co-treated with Ethinyl Estradiol] results in increased expression of ABL1 mRNA (PMID 17942748)
- [TIPARP gene mutant form results in increased susceptibility to Tetrachlorodibenzodioxin] which results in decreased expression of ABLIM3 mRNA (PMID 25975270)
- Tetrachlorodibenzodioxin promotes the reaction [AHR protein binds to ABR gene] (PMID 20819909)
- [Tetrachlorodibenzodioxin affects the methylation of ABTB3 intron] which results in decreased expression of ABTB3 mRNA (PMID 33017471, 33017471)
- [Tetrachlorodibenzodioxin co-treated with Lipopolysaccharides] results in increased methylation of ABTB3 gene (PMID 21212295)
- [Tetrachlorodibenzodioxin co-treated with 2,4,5,2',4',5'-hexachlorobiphenyl co-treated with Diethylhexyl Phthalate co-treated with bisphenol A] results in increased expression of ACAA1A mRNA (PMID 28433925)
- Tetrachlorodibenzodioxin promotes the reaction [AHR protein binds to ACAA1A gene] (PMID 28213091)
- [Tetrachlorodibenzodioxin co-treated with 2,4,5,2',4',5'-hexachlorobiphenyl co-treated with Diethylhexyl Phthalate co-treated with bisphenol A] results in increased expression of ACAA1B mRNA (PMID 28433925)
- Tetrachlorodibenzodioxin promotes the reaction [AHR protein binds to ACAA1B gene] (PMID 28213091)
- Tetrachlorodibenzodioxin promotes the reaction [AHR protein binds to ACAA1B promoter] (PMID 19654925)
- Dietary Fats promotes the reaction [Tetrachlorodibenzodioxin results in decreased expression of ACACA mRNA] (PMID 27713108)
- [Dietary Sucrose co-treated with Dietary Fats co-treated with bisphenol A co-treated with Diethylhexyl Phthalate co-treated with Tetrachlorodibenzodioxin co-treated with 2,4,5,2',4',5'-hexachlorobiphenyl] results in decreased expression of ACACA mRNA (PMID 30722647)
- Tetrachlorodibenzodioxin promotes the reaction [AHR protein binds to ACACA gene] (PMID 28213091)
- Tetrachlorodibenzodioxin promotes the reaction [Dietary Fats results in decreased expression of ACACA mRNA] (PMID 27713108)
- Tetrachlorodibenzodioxin promotes the reaction [AHR protein binds to ACACB gene] (PMID 28213091)
- [TIPARP gene mutant form results in increased susceptibility to Tetrachlorodibenzodioxin] which results in increased expression of ACACB mRNA (PMID 25975270)
- [Tetrachlorodibenzodioxin co-treated with 2,4,5,2',4',5'-hexachlorobiphenyl co-treated with Diethylhexyl Phthalate co-treated with bisphenol A] results in increased expression of ACAD11 mRNA (PMID 28433925)
- [Tetrachlorodibenzodioxin binds to AHR protein] which results in increased expression of ACAD8 mRNA (PMID 16214954)
- [Tetrachlorodibenzodioxin co-treated with Ethinyl Estradiol] results in increased expression of ACAD8 mRNA (PMID 17942748)
- [TIPARP gene mutant form results in increased susceptibility to Tetrachlorodibenzodioxin] which results in increased expression of ACAD8 mRNA (PMID 25975270)
- [Tetrachlorodibenzodioxin co-treated with Ethinyl Estradiol] results in increased expression of ACAD9 mRNA (PMID 17942748)
- Tetrachlorodibenzodioxin promotes the reaction [AHR protein binds to ACADL promoter] (PMID 19654925)
- [bisphenol A co-treated with Tetrachlorodibenzodioxin co-treated with 2,4,5,2',4',5'-hexachlorobiphenyl co-treated with Diethylhexyl Phthalate] affects the reaction [[Dietary Fats co-treated with Sucrose] affects the expression of ACADM mRNA] (PMID 25909471)
- [Tetrachlorodibenzodioxin co-treated with 2,4,5,2',4',5'-hexachlorobiphenyl co-treated with Diethylhexyl Phthalate co-treated with bisphenol A] results in increased expression of ACADM mRNA (PMID 28433925)
- [Tetrachlorodibenzodioxin co-treated with Ethinyl Estradiol] results in increased expression of ACADM mRNA (PMID 17942748)
- AHR protein inhibits the reaction [Tetrachlorodibenzodioxin results in increased expression of ACADSB mRNA] (PMID 15034205)
- [Tetrachlorodibenzodioxin co-treated with 2,4,5,2',4',5'-hexachlorobiphenyl co-treated with Diethylhexyl Phthalate co-treated with bisphenol A] results in decreased expression of ACAT2 mRNA (PMID 28433925)
- [Tetrachlorodibenzodioxin co-treated with Ethinyl Estradiol] results in increased expression of ACAT2 mRNA (PMID 17942748)
- [Tetrachlorodibenzodioxin co-treated with Ethinyl Estradiol] results in increased expression of ACAT3 mRNA (PMID 17942748)
- [Tetrachlorodibenzodioxin co-treated with Ethinyl Estradiol] results in increased expression of ACBD3 mRNA (PMID 17942748)
- Tetrachlorodibenzodioxin promotes the reaction [AHR protein binds to ACBD3 gene] (PMID 28213091)
- [Tetrachlorodibenzodioxin co-treated with Ethinyl Estradiol] results in increased expression of ACE mRNA (PMID 17942748)
- Tetrachlorodibenzodioxin promotes the reaction [AHR protein binds to ACER3 gene] (PMID 28213091)
- [TIPARP gene mutant form results in increased susceptibility to Tetrachlorodibenzodioxin] which results in decreased expression of ACKR1 mRNA (PMID 25975270)
- Tetrachlorodibenzodioxin promotes the reaction [AHR protein binds to ACKR2 promoter] (PMID 19654925)
- [Tetrachlorodibenzodioxin binds to AHR protein] which results in increased expression of ACKR3 mRNA (PMID 16214954)
- [Tetrachlorodibenzodioxin co-treated with 2,4,5,2',4',5'-hexachlorobiphenyl co-treated with Diethylhexyl Phthalate co-treated with bisphenol A] results in decreased expression of ACLY mRNA (PMID 28433925)
- Tetrachlorodibenzodioxin inhibits the reaction [NFE2L2 gene mutant form results in increased expression of ACLY mRNA] (PMID 21846477)
- [TIPARP gene mutant form results in increased susceptibility to Tetrachlorodibenzodioxin] which results in decreased expression of ACNAT2 mRNA (PMID 25975270)
- [Tetrachlorodibenzodioxin co-treated with Ethinyl Estradiol] results in increased expression of ACO1 mRNA (PMID 17942748)
- Tetrachlorodibenzodioxin promotes the reaction [AHR protein binds to ACO1 gene] (PMID 28213091)
- [Tetrachlorodibenzodioxin binds to AHR protein] which results in increased expression of ACOT1 mRNA (PMID 16214954)
- [Tetrachlorodibenzodioxin co-treated with 2,4,5,2',4',5'-hexachlorobiphenyl co-treated with Diethylhexyl Phthalate co-treated with bisphenol A] results in increased expression of ACOT1 mRNA (PMID 28433925)
- [Tetrachlorodibenzodioxin co-treated with Ethinyl Estradiol] results in increased expression of ACOT13 mRNA (PMID 17942748)
- [Tetrachlorodibenzodioxin co-treated with 2,4,5,2',4',5'-hexachlorobiphenyl co-treated with Diethylhexyl Phthalate co-treated with bisphenol A] results in increased expression of ACOT2 mRNA (PMID 28433925)
- [Tetrachlorodibenzodioxin co-treated with 2,4,5,2',4',5'-hexachlorobiphenyl co-treated with Diethylhexyl Phthalate co-treated with bisphenol A] results in increased expression of ACOT3 mRNA (PMID 28433925)
- [TIPARP gene mutant form results in increased susceptibility to Tetrachlorodibenzodioxin] which results in increased expression of ACOT3 mRNA (PMID 25975270)
- [Tetrachlorodibenzodioxin co-treated with 2,4,5,2',4',5'-hexachlorobiphenyl co-treated with Diethylhexyl Phthalate co-treated with bisphenol A] results in increased expression of ACOT4 mRNA (PMID 28433925)
- [Tetrachlorodibenzodioxin co-treated with 2,4,5,2',4',5'-hexachlorobiphenyl co-treated with Diethylhexyl Phthalate co-treated with bisphenol A] results in increased expression of ACOT5 mRNA (PMID 28433925)
- [Tetrachlorodibenzodioxin co-treated with 2,4,5,2',4',5'-hexachlorobiphenyl co-treated with Diethylhexyl Phthalate co-treated with bisphenol A] results in increased expression of ACOT8 mRNA (PMID 28433925)
- [Tetrachlorodibenzodioxin co-treated with 2,4,5,2',4',5'-hexachlorobiphenyl co-treated with Diethylhexyl Phthalate co-treated with bisphenol A] results in decreased expression of ACOT9 mRNA (PMID 28433925)
- AHR protein affects the reaction [Tetrachlorodibenzodioxin results in decreased expression of ACOX1 mRNA] (PMID 16214954)
- [bisphenol A co-treated with Tetrachlorodibenzodioxin co-treated with 2,4,5,2',4',5'-hexachlorobiphenyl co-treated with Diethylhexyl Phthalate] affects the reaction [[Dietary Fats co-treated with Sucrose] affects the expression of ACOX1 mRNA] (PMID 25909471)
- [Tetrachlorodibenzodioxin co-treated with 2,4,5,2',4',5'-hexachlorobiphenyl co-treated with Diethylhexyl Phthalate co-treated with bisphenol A] results in increased expression of ACOX1 mRNA (PMID 28433925)
- Tetrachlorodibenzodioxin promotes the reaction [[ACOX1 protein results in increased metabolism of Palmitoyl Coenzyme A] which results in increased chemical synthesis of Hydrogen Peroxide] (PMID 10497882)
- [Tetrachlorodibenzodioxin binds to AHR protein] which results in increased expression of ACOX2 mRNA (PMID 16214954)
- [Tetrachlorodibenzodioxin co-treated with Ethinyl Estradiol] results in increased expression of ACP1 mRNA (PMID 17942748)
- [Tetrachlorodibenzodioxin binds to AHR protein] which results in increased expression of ACP3 mRNA (PMID 16214954)
- [Tetrachlorodibenzodioxin co-treated with Ethinyl Estradiol] results in increased expression of ACP3 mRNA (PMID 17942748)
- Tetrachlorodibenzodioxin promotes the reaction [AHR protein binds to ACP3 promoter] (PMID 19654925)
- [TIPARP gene mutant form results in increased susceptibility to Tetrachlorodibenzodioxin] which results in increased expression of ACP3 mRNA (PMID 25975270)
- [Tetrachlorodibenzodioxin co-treated with Ethinyl Estradiol] results in increased expression of ACP5 mRNA (PMID 17942748)
- Tetrachlorodibenzodioxin results in increased expression of and results in increased secretion of ACP5 protein (PMID 29673856)
- [Tetrachlorodibenzodioxin affects the methylation of ACP6 intron] which results in decreased expression of ACP6 mRNA (PMID 33017471, 33017471)
- [Tetrachlorodibenzodioxin co-treated with Ethinyl Estradiol] results in increased expression of ACR mRNA (PMID 17942748)
- [Tetrachlorodibenzodioxin co-treated with Ethinyl Estradiol] results in decreased expression of ACSL1 mRNA (PMID 17942748)
- Tetrachlorodibenzodioxin inhibits the reaction [[Dexamethasone co-treated with Rosiglitazone co-treated with 1-Methyl-3-isobutylxanthine co-treated with INS1 protein] results in increased expression of ACSL1 mRNA] (PMID 16054899)
- [Tetrachlorodibenzodioxin binds to AHR protein] which results in decreased expression of ACSL4 mRNA (PMID 16214954)
- [Tetrachlorodibenzodioxin co-treated with 2,4,5,2',4',5'-hexachlorobiphenyl co-treated with Diethylhexyl Phthalate co-treated with bisphenol A] results in decreased expression of ACSL5 mRNA (PMID 28433925)
- Tetrachlorodibenzodioxin promotes the reaction [AHR protein binds to ACSL5 gene] (PMID 28213091)
- [Tetrachlorodibenzodioxin binds to AHR protein] which results in increased expression of ACSM1 mRNA (PMID 16214954)
- [Tetrachlorodibenzodioxin co-treated with 2,4,5,2',4',5'-hexachlorobiphenyl co-treated with Diethylhexyl Phthalate co-treated with bisphenol A] results in decreased expression of ACSM1 mRNA (PMID 28433925)
- [Tetrachlorodibenzodioxin co-treated with Ethinyl Estradiol] results in increased expression of ACSM1 mRNA (PMID 17942748)
- [Tetrachlorodibenzodioxin co-treated with 2,4,5,2',4',5'-hexachlorobiphenyl co-treated with Diethylhexyl Phthalate co-treated with bisphenol A] results in increased expression of ACSM3 mRNA (PMID 28433925)
- [Tetrachlorodibenzodioxin co-treated with 2,4,5,2',4',5'-hexachlorobiphenyl co-treated with Diethylhexyl Phthalate co-treated with bisphenol A] results in decreased expression of ACSS2 mRNA (PMID 28433925)
- [NFE2L2 gene mutant form results in increased susceptibility to Tetrachlorodibenzodioxin] which results in increased expression of ACTA2 mRNA (PMID 21846477)
- [Tetrachlorodibenzodioxin co-treated with Carbon Tetrachloride] results in increased expression of ACTA2 mRNA (PMID 27693115)
- [Tetrachlorodibenzodioxin co-treated with Carbon Tetrachloride] results in increased expression of ACTA2 protein (PMID 27693115)
- [Tetrachlorodibenzodioxin co-treated with Ethinyl Estradiol] results in decreased expression of ACTA2 mRNA (PMID 17942748)
- Tetrachlorodibenzodioxin promotes the reaction [[Dexamethasone co-treated with Rosiglitazone co-treated with 1-Methyl-3-isobutylxanthine co-treated with INS1 protein] results in decreased expression of ACTA2 mRNA] (PMID 16054899)
- [TIPARP gene mutant form results in increased susceptibility to Tetrachlorodibenzodioxin] which results in decreased expression of ACTA2 mRNA (PMID 25975270)
- Tetrachlorodibenzodioxin promotes the reaction [[Dexamethasone co-treated with Rosiglitazone co-treated with 1-Methyl-3-isobutylxanthine co-treated with INS1 protein] results in decreased expression of ACTB mRNA] (PMID 16054899)
- Tetrachlorodibenzodioxin promotes the reaction [[Dexamethasone co-treated with Rosiglitazone co-treated with 1-Methyl-3-isobutylxanthine co-treated with INS1 protein] results in decreased expression of ACTC1 mRNA] (PMID 16054899)
- [Tetrachlorodibenzodioxin co-treated with Ethinyl Estradiol] results in increased expression of ACTG2 mRNA (PMID 17942748)
- [Tetrachlorodibenzodioxin co-treated with Ethinyl Estradiol] results in increased expression of ACTL7A mRNA (PMID 17942748)
- [Tetrachlorodibenzodioxin binds to AHR protein] which results in increased expression of ACTN1 mRNA (PMID 16214954)
- [Tetrachlorodibenzodioxin co-treated with Ethinyl Estradiol] results in increased expression of ACTN1 mRNA (PMID 17942748)
- [TIPARP gene mutant form results in increased susceptibility to Tetrachlorodibenzodioxin] which results in increased expression of ACTN1 mRNA (PMID 25975270)
- [Tetrachlorodibenzodioxin co-treated with Ethinyl Estradiol] results in increased expression of ACTN4 mRNA (PMID 17942748)
- [Tetrachlorodibenzodioxin co-treated with Ethinyl Estradiol] results in increased expression of ACTR2 mRNA (PMID 17942748)
- [Tetrachlorodibenzodioxin co-treated with Ethinyl Estradiol] results in increased expression of ACTR3 mRNA (PMID 17942748)
- [TIPARP gene mutant form results in increased susceptibility to Tetrachlorodibenzodioxin] which results in increased expression of ACTR6 mRNA (PMID 25975270)
- [Tetrachlorodibenzodioxin co-treated with Ethinyl Estradiol] results in increased expression of ACTR8 mRNA (PMID 17942748)
- AHR protein promotes the reaction [Tetrachlorodibenzodioxin results in decreased expression of ACTRT2 mRNA] (PMID 19759094)
- [Tetrachlorodibenzodioxin co-treated with Lipopolysaccharides] results in increased methylation of ACVR1B gene (PMID 21212295)
- [Tetrachlorodibenzodioxin co-treated with Ethinyl Estradiol] results in increased expression of ACY3 mRNA (PMID 17942748)
- [Tetrachlorodibenzodioxin co-treated with Ethinyl Estradiol] results in increased expression of ACYP2 mRNA (PMID 17942748)
- [Quercetin co-treated with Tetrachlorodibenzodioxin] results in decreased activity of ADA protein (PMID 7853360)
- [Tetrachlorodibenzodioxin co-treated with Ethinyl Estradiol] results in increased expression of ADA mRNA (PMID 17942748)
- Tetrachlorodibenzodioxin inhibits the reaction [Genistein results in decreased activity of ADA protein] (PMID 7853360)
- Tetrachlorodibenzodioxin inhibits the reaction [Neomycin results in decreased activity of ADA protein] (PMID 7853360)
- Tetrachlorodibenzodioxin inhibits the reaction [Quercetin results in decreased activity of ADA protein] (PMID 7853360)
- [TIPARP gene mutant form results in increased susceptibility to Tetrachlorodibenzodioxin] which results in decreased expression of ADA mRNA (PMID 25975270)
- [TIPARP gene mutant form results in increased susceptibility to Tetrachlorodibenzodioxin] which results in increased expression of ADAM12 mRNA (PMID 25975270)
- [Tetrachlorodibenzodioxin co-treated with Ethinyl Estradiol] results in increased expression of ADAM17 mRNA (PMID 17942748)
- [Tetrachlorodibenzodioxin co-treated with Ethinyl Estradiol] results in increased expression of ADAM18 mRNA (PMID 17942748)
- [Tetrachlorodibenzodioxin co-treated with Ethinyl Estradiol] results in increased expression of ADAM2 mRNA (PMID 17942748)
- [Tetrachlorodibenzodioxin co-treated with Ethinyl Estradiol] results in increased expression of ADAM32 mRNA (PMID 17942748)
- Tetrachlorodibenzodioxin promotes the reaction [AHR protein binds to ADAM7 promoter] (PMID 19654925)
- [Tetrachlorodibenzodioxin co-treated with Ethinyl Estradiol] results in increased expression of ADAM8 mRNA (PMID 17942748)
- [Tetrachlorodibenzodioxin co-treated with Ethinyl Estradiol] results in increased expression of ADAM9 mRNA (PMID 17942748)
- AHR protein affects the reaction [Tetrachlorodibenzodioxin results in increased expression of ADAMDEC1 mRNA] (PMID 16891777)
- [Tetrachlorodibenzodioxin co-treated with Ethinyl Estradiol] results in increased expression of ADAMTS1 mRNA (PMID 17942748)
- [Tetrachlorodibenzodioxin co-treated with Lipopolysaccharides] results in decreased methylation of ADAMTS17 gene (PMID 21212295)
- Tetrachlorodibenzodioxin promotes the reaction [AHR protein binds to ADAMTS7 promoter] (PMID 19654925, 21889950)
- Tetrachlorodibenzodioxin promotes the reaction [AHR protein binds to ADAP2 promoter] (PMID 19654925)
- [Tetrachlorodibenzodioxin co-treated with Ethinyl Estradiol] results in increased expression of ADARB1 mRNA (PMID 17942748)
- [Tetrachlorodibenzodioxin co-treated with Ethinyl Estradiol] results in increased expression of ADAT2 mRNA (PMID 17942748)
- Tetrachlorodibenzodioxin promotes the reaction [AHR protein binds to ADCK2 promoter] (PMID 19654925)
- [Tetrachlorodibenzodioxin co-treated with Ethinyl Estradiol] results in increased expression of ADCY2 mRNA (PMID 17942748)
- [Tetrachlorodibenzodioxin co-treated with Ethinyl Estradiol] results in increased expression of ADCY4 mRNA (PMID 17942748)
- [Tetrachlorodibenzodioxin co-treated with Lipopolysaccharides] results in decreased expression of ADCY5 mRNA (PMID 21212295)
- Tetrachlorodibenzodioxin promotes the reaction [AHR protein binds to ADCY5 promoter] (PMID 19654925)
- [Tetrachlorodibenzodioxin affects the methylation of ADCY6 intron] which results in increased expression of ADCY6 mRNA (PMID 33017471, 33017471)
- [Tetrachlorodibenzodioxin co-treated with Ethinyl Estradiol] results in increased expression of ADCY6 mRNA (PMID 17942748)
- [Tetrachlorodibenzodioxin co-treated with Ethinyl Estradiol] results in increased expression of ADCY7 mRNA (PMID 17942748)
- [Tetrachlorodibenzodioxin co-treated with Ethinyl Estradiol] results in increased expression of ADCY9 mRNA (PMID 17942748)
- [TIPARP gene mutant form results in increased susceptibility to Tetrachlorodibenzodioxin] which results in increased expression of ADCY9 mRNA (PMID 25975270)
- [Tetrachlorodibenzodioxin co-treated with AHR gene mutant form] results in decreased expression of ADCYAP1 mRNA (PMID 19465110)
- [Tetrachlorodibenzodioxin affects the methylation of ADD1 enhancer] which results in decreased expression of ADD1 mRNA (PMID 33017471, 33017471)
- AHR protein affects the reaction [Tetrachlorodibenzodioxin results in increased expression of ADD3 mRNA] (PMID 19465110)
- [Tetrachlorodibenzodioxin co-treated with Ethinyl Estradiol] results in increased expression of ADD3 mRNA (PMID 17942748)
- Tetrachlorodibenzodioxin promotes the reaction [AHR protein binds to ADGB gene] (PMID 28213091)
- [Tetrachlorodibenzodioxin co-treated with Ethinyl Estradiol] results in increased expression of ADGRB2 mRNA (PMID 17942748)
- Tetrachlorodibenzodioxin promotes the reaction [AHR protein binds to ADGRB3 promoter] (PMID 19654925)
- AHR protein affects the reaction [Tetrachlorodibenzodioxin results in increased expression of ADGRE1 mRNA] (PMID 30790002)
- [Tetrachlorodibenzodioxin binds to AHR protein] which results in increased expression of ADGRG3 mRNA (PMID 16214954)
- [Tetrachlorodibenzodioxin co-treated with Ethinyl Estradiol] results in increased expression of ADGRG3 mRNA (PMID 17942748)
- [TIPARP gene mutant form results in increased susceptibility to Tetrachlorodibenzodioxin] which results in increased expression of ADGRG3 mRNA (PMID 25975270)
- [Tetrachlorodibenzodioxin co-treated with Ethinyl Estradiol] results in increased expression of ADGRL1 mRNA (PMID 17942748)
- [TIPARP gene mutant form results in increased susceptibility to Tetrachlorodibenzodioxin] which results in increased expression of ADGRL2 mRNA (PMID 25975270)
- [Tetrachlorodibenzodioxin co-treated with Ethinyl Estradiol] results in increased expression of ADH1 mRNA (PMID 17942748)
- [Tetrachlorodibenzodioxin co-treated with Ethinyl Estradiol] results in increased expression of ADH5 mRNA (PMID 17942748)
- orientin inhibits the reaction [Tetrachlorodibenzodioxin results in decreased expression of ADIPOQ protein] (PMID 32044341)
- [Tetrachlorodibenzodioxin co-treated with 2,4,5,2',4',5'-hexachlorobiphenyl co-treated with Diethylhexyl Phthalate co-treated with bisphenol A] results in increased expression of ADIPOQ mRNA (PMID 32784060)
- Tetrachlorodibenzodioxin inhibits the reaction [[Dexamethasone co-treated with Rosiglitazone co-treated with 1-Methyl-3-isobutylxanthine co-treated with INS1 protein] results in increased expression of ADIPOQ mRNA] (PMID 16054899)
- [Tetrachlorodibenzodioxin co-treated with Ethinyl Estradiol] results in increased expression of ADIPOR1 mRNA (PMID 17942748)
- [Tetrachlorodibenzodioxin co-treated with Ethinyl Estradiol] results in increased expression of ADIPOR2 mRNA (PMID 17942748)
- [Tetrachlorodibenzodioxin co-treated with Ethinyl Estradiol] results in increased expression of ADK mRNA (PMID 17942748)
- [Tetrachlorodibenzodioxin co-treated with Ethinyl Estradiol] results in increased expression of ADM mRNA (PMID 17942748)
- [TIPARP gene mutant form results in increased susceptibility to Tetrachlorodibenzodioxin] which results in decreased expression of ADM mRNA (PMID 25975270)
- [Tetrachlorodibenzodioxin co-treated with 2,4,5,2',4',5'-hexachlorobiphenyl co-treated with Diethylhexyl Phthalate co-treated with bisphenol A] results in increased expression of ADORA1 mRNA (PMID 28433925)
- Tetrachlorodibenzodioxin promotes the reaction [AHR protein binds to ADORA3 promoter] (PMID 19654925)
- [Tetrachlorodibenzodioxin co-treated with Ethinyl Estradiol] results in increased expression of ADPGK mRNA (PMID 17942748)
- Tetrachlorodibenzodioxin promotes the reaction [AHR protein binds to ADPRH promoter] (PMID 19654925)
- [Tetrachlorodibenzodioxin co-treated with Ethinyl Estradiol] results in decreased expression of ADPRHL1 mRNA (PMID 17942748)
- [TIPARP gene mutant form results in increased susceptibility to Tetrachlorodibenzodioxin] which results in increased expression of ADRA1A mRNA (PMID 25975270)
- Tetrachlorodibenzodioxin promotes the reaction [AHR protein binds to AFAP1 promoter] (PMID 19654925)
- [Tetrachlorodibenzodioxin co-treated with Ethinyl Estradiol] results in increased expression of AFG1L mRNA (PMID 17942748)
- [Tetrachlorodibenzodioxin co-treated with Ethinyl Estradiol] results in increased expression of AFG3L1 mRNA (PMID 17942748)
- AHR protein affects the reaction [Tetrachlorodibenzodioxin results in decreased expression of AFMID mRNA] (PMID 16891777)
- [Tetrachlorodibenzodioxin binds to AHR protein] which results in decreased expression of AFMID mRNA (PMID 16214954)
- [TIPARP gene mutant form results in increased susceptibility to Tetrachlorodibenzodioxin] which results in decreased expression of AGA mRNA (PMID 25975270)
- [Tetrachlorodibenzodioxin co-treated with Ethinyl Estradiol] results in increased expression of AGAP3 mRNA (PMID 17942748)
- [Tetrachlorodibenzodioxin co-treated with Ethinyl Estradiol] results in increased expression of AGFG1 mRNA (PMID 17942748)
- [Tetrachlorodibenzodioxin co-treated with Ethinyl Estradiol] results in increased expression of AGFG2 mRNA (PMID 17942748)
- Tetrachlorodibenzodioxin promotes the reaction [AHR protein binds to AGK promoter] (PMID 19654925)
- [Tetrachlorodibenzodioxin co-treated with 2,4,5,2',4',5'-hexachlorobiphenyl co-treated with Diethylhexyl Phthalate co-treated with bisphenol A] results in increased expression of AGPAT1 mRNA (PMID 28433925)
- Tetrachlorodibenzodioxin promotes the reaction [AHR protein binds to AGPAT1 gene] (PMID 28213091)
- Tetrachlorodibenzodioxin promotes the reaction [AHR protein binds to AGPAT2 gene] (PMID 28213091)
- [Tetrachlorodibenzodioxin co-treated with Ethinyl Estradiol] results in increased expression of AGPAT4 mRNA (PMID 17942748)
- Tetrachlorodibenzodioxin promotes the reaction [AHR protein binds to AGPAT5 promoter] (PMID 19654925)
- [Tetrachlorodibenzodioxin co-treated with 2,4,5,2',4',5'-hexachlorobiphenyl co-treated with Diethylhexyl Phthalate co-treated with bisphenol A] results in increased expression of AGPAT9 mRNA (PMID 28433925)
- [Tetrachlorodibenzodioxin co-treated with Ethinyl Estradiol] results in increased expression of AGR2 mRNA (PMID 17942748)
- Tetrachlorodibenzodioxin promotes the reaction [AGT protein modified form results in increased expression of COL1A1 mRNA] (PMID 18670907)
- [Tetrachlorodibenzodioxin co-treated with Ethinyl Estradiol] results in increased expression of AGTR2 mRNA (PMID 17942748)
- [TIPARP gene mutant form results in increased susceptibility to Tetrachlorodibenzodioxin] which results in increased expression of AHI1 mRNA (PMID 25975270)
- 1,2,5,6-dibenzanthracene inhibits the reaction [Tetrachlorodibenzodioxin binds to AHR protein] (PMID 3005314)
- 1,4-bis(2-(3,5-dichloropyridyloxy))benzene inhibits the reaction [Tetrachlorodibenzodioxin results in decreased expression of AHR protein] (PMID 20637255)
- 2-(1'H-indole-3'-carbonyl)thiazole-4-carboxylic acid methyl ester inhibits the reaction [Tetrachlorodibenzodioxin binds to AHR protein] (PMID 12409613)
- 2,2',4,4',5-brominated diphenyl ether inhibits the reaction [Tetrachlorodibenzodioxin results in increased activity of AHR protein] (PMID 16601081)
- 2,2',4,4'-tetrabromodiphenyl ether inhibits the reaction [Tetrachlorodibenzodioxin results in increased activity of AHR protein] (PMID 16601081)
- 2-(2-amino-3-methoxyphenyl)-4H-1-benzopyran-4-one inhibits the reaction [Tetrachlorodibenzodioxin binds to and results in increased activity of AHR protein] (PMID 12213569)
- 2-(2-amino-3-methoxyphenyl)-4H-1-benzopyran-4-one inhibits the reaction [Tetrachlorodibenzodioxin results in decreased expression of AHR protein] (PMID 12758056)
- 2-(2-amino-3-methoxyphenyl)-4H-1-benzopyran-4-one inhibits the reaction [Tetrachlorodibenzodioxin results in increased expression of AHR protein] (PMID 28836330)
- 2,3,3',4,4'-pentachlorobiphenyl affects the reaction [Tetrachlorodibenzodioxin results in increased activity of AHR protein] (PMID 20435555)
- 2,5,2',5'-tetrachlorobiphenyl inhibits the reaction [Tetrachlorodibenzodioxin results in increased activity of and results in increased localization of AHR protein] (PMID 12628580)
- 2-methyl-2H-pyrazole-3-carboxylic acid (2-methyl-4-o-tolylazophenyl)amide inhibits the reaction [Tetrachlorodibenzodioxin affects the localization of AHR protein] (PMID 20634293)
- 2-methyl-2H-pyrazole-3-carboxylic acid (2-methyl-4-o-tolylazophenyl)amide inhibits the reaction [Tetrachlorodibenzodioxin binds to and results in increased activity of AHR protein] (PMID 20634293)
- 2-methyl-2H-pyrazole-3-carboxylic acid (2-methyl-4-o-tolylazophenyl)amide inhibits the reaction [Tetrachlorodibenzodioxin results in increased expression of AHR protein] (PMID 28836330)
- 3,3'-diindolylmethane inhibits the reaction [Tetrachlorodibenzodioxin results in increased activity of AHR protein] (PMID 20435555)
- 3',5'-dimethoxyflavone inhibits the reaction [Tetrachlorodibenzodioxin results in increased activity of AHR protein] (PMID 12644593)
- 3'-dimethylaminoflavone inhibits the reaction [Tetrachlorodibenzodioxin results in increased activity of AHR protein] (PMID 12644593)
